MEIS2: pathway-derived functional interactions
Reactome functional interaction network. Organism: Homo sapiens.

- MEIS2 is acted on by [expression control] CTBP2, REST, TCF12.